EC 1.3.3.8: tetrahydroberberine oxidase (BRENDA)
Reaction: (S)-tetrahydroberberine + 2 O2 = Berberine + 2 H2O2
Class: Oxidoreductases > Acting on the CH-CH group of donors > With oxygen as acceptor
Synonyms: (S)-H4Ber oxidase, (S)-tetrahydroberberine oxidase, (S)-THB oxidase, oxidase, (S)-tetrahydroberberine, THBO
KEGG pathways: Biosynthesis of secondary metabolites; Isoquinoline alkaloid biosynthesis
MetaCyc pathways: berberine biosynthesis; coptisine biosynthesis; epiberberine biosynthesis; palmatine biosynthesis; sanguinarine and macarpine biosynthesis

Protein in Coptis japonica: studied in [Okada 1988, Okada 1989]; Makino var. dissecta Nakai [Hara 1995]; THBO (E3WDH1) [Matsushima 2012]; THBO (E3WDH1) (var. major) [Kitamura 2018]
Natural substrates and products in Coptis japonica: (S)-tetrahydroberberine + 2 O2 -> berberine + 2 H2O2 (final step in berberine biosynthesis) [Okada 1988]; (S)-tetrahydroberberine + 2 O2 -> berberine + 2 H2O2 [Matsushima 2012, Kitamura 2018]; the recombinant enzyme expressed in transgenic Eschscholzia californica cells produces coptisine and dehydrocheilanthifoline from pathway intermediates cheilanthifoline and stylopine, overview [Matsushima 2012]
Substrates and products in Coptis japonica: (S)-tetrahydroberberine + 2 O2 -> berberine + 2 H2O2 (four hydrogen atoms from the substrate are transferred to two molecules of oxygen to produce two molecules of hydrogen peroxide and one molecule of berberine) [Okada 1988]; (S)-tetrahydroberberine + 2 O2 -> berberine + 2 H2O2 [Hara 1995]; (S,R)-tetrahydrojatrorrhizine + O2 -> jatrorrhizine + H2O2 [Hara 1995]
Cofactors in Coptis japonica: FAD [Kitamura 2018]
Inhibitors (-) in Coptis japonica: bathophenanthroline sulfonic acid (specific Fe2+ ion chelator, more than 1 mM required for 50% inhibition at an enzyme concentration of 0.0003 mM) [Okada 1988]
KM in Coptis japonica: 0.0065 mM for (S)-tetrahydroberberine [Okada 1988, Hara 1995]
Specific activity in Coptis japonica: 8.1 nkat/mg protein [Okada 1988]
Function in Coptis japonica: metabolism ((S)-tetrahydroberberine oxidase is the enzyme in the last step of berberine biosynthesis) [Matsushima 2012]
Source tissue in Coptis japonica: cell culture [Okada 1988, Hara 1995, Matsushima 2012]
Subunits in Coptis japonica: dimer (2 * 28000, SDS-PAGE) [Okada 1988]; x * 28000, recombinant and native enzyme, SDS-PAGE [Okada 1989]; trimer (3 * 58000) [Hara 1995]; x * 57748, sequence calculation [Matsushima 2012]
Molecular weight in Coptis japonica: 28000 Da (2 * 28000, SDS-PAGE) [Okada 1988]; 58000 Da (gel filtration) [Okada 1988]; 28000 Da (x * 28000, recombinant and native enzyme, SDS-PAGE) [Okada 1989]; 58000 Da (3 * 58000) [Hara 1995]; 155000 Da (gel filtration) [Hara 1995]; 57748 Da (x * 57748, sequence calculation) [Matsushima 2012]
pH optimum in Coptis japonica: 8.8 (50 mM phosphate buffer and borate buffer) [Okada 1988]; 7 (assay at) [Okada 1989, Matsushima 2012]; 8.7 [Hara 1995]
Temperature optimum in Coptis japonica: 37 °C [Okada 1988]; 30 °C [Okada 1989]; 30 °C (assay at) [Matsushima 2012]
pI in Coptis japonica: 6.1 (sequence calculation) [Matsushima 2012]
Thermal stability in Coptis japonica: 4 °C (50% loss of activity after 20 h) [Okada 1988]; 45 °C (1 h, 40% loss of activity) [Okada 1988]; 50 °C (1 h, 90% loss of activity) [Okada 1988]
Stability in Coptis japonica: instable [Okada 1988]
Storage in Coptis japonica: 4°C, 50% loss of activity after 20 h [Okada 1988]
Cloning in Coptis japonica: cDNA is expressed in Escherichia coli DH5alpha [Okada 1989]; DNA and amino acid sequence determination and analysis, functional ectopical expression of CjTHBO under the control of Cauliflower mosaic virus 35S promoterin Eschscholzia californica cells via transformation with Agrobacterium tumefaciens strain LBA4404. The transgenic cells produce coptisine and dehydrocheilanthifoline, which are expected to be generated by the reaction of CjTHBO from pathway intermediates, i.e. cheilanthifoline and stylopine, alkaloid profile analysis in transgenic California poppy cells, overview. Expression in Escherichia coli strain BL21 (DE3) [Matsushima 2012]
Purification in Coptis japonica: ion-exchange, gel filtration [Okada 1988, Okada 1989]
Names used in Coptis japonica: (S)-H4Ber oxidase [Okada 1989]; (S)-tetrahydroberberine oxidase [Matsushima 2012]; THBO [Matsushima 2012, Kitamura 2018]

Protein in Thalictrum minus var. hypoleucum: studied in [Kobayashi 1991]; native to Japan [Hara 1995]
Substrates and products in Thalictrum minus var. hypoleucum: (S)-tetrahydroberberine + 2 O2 -> berberine + 2 H2O2 [Hara 1995]
Activators (+) in Thalictrum minus var. hypoleucum: ethylene (activates berberine biosythesis) [Kobayashi 1991]
Inhibitors (-) in Thalictrum minus var. hypoleucum: aminoethoxyvinylglycine [Kobayashi 1991]; [Ag(S2O3)2]3- (silver thiosulfate) [Kobayashi 1991]
KM in Thalictrum minus var. hypoleucum: 0.0021 mM for (S)-tetrahydroberberine (isoenzyme I) [Hara 1995]; 0.0106 mM for (S)-tetrahydroberberine (isoenzyme II) [Hara 1995]
Localisation in Thalictrum minus var. hypoleucum: cytoplasm (biosynthesis leading to berberine takes place in special vesicles) [Kobayashi 1991]
Source tissue in Thalictrum minus var. hypoleucum: cell culture [Kobayashi 1991, Hara 1995]
Subunits in Thalictrum minus var. hypoleucum: trimer (3 * 46000, isoenzyme II, gel filtration) [Hara 1995]
Molecular weight in Thalictrum minus var. hypoleucum: 46000 Da (3 * 46000, isoenzyme II, gel filtration) [Hara 1995]; 145000 Da (isoenzyme II, gel filtration) [Hara 1995]; 200000 Da (higher than, isoenzyme I, gel filtration) [Hara 1995]
pH optimum in Thalictrum minus var. hypoleucum: 9 [Hara 1995]
Purification in Thalictrum minus var. hypoleucum: copurification of three isoforms by ion-exchange [Hara 1995]

Protein in Corydalis saxicola: G0XRK4 (gene Cs(S)-THBO) [Chen 2012]
Natural substrates and products in Corydalis saxicola: (S)-tetrahydroberberine + 2 O2 -> berberine + 2 H2O2 [Chen 2012]
Function in Corydalis saxicola: metabolism ((S)-tetrahydroberberine oxidase is the last enzyme of benzylisoquinoline alkaloids pathway which catalyzes the dehydrogenation of four hydrogen atoms of (S)-THB to produce berberine, the final step of berberine biosynthesis) [Chen 2012]
Source tissue in Corydalis saxicola: flower [Chen 2012]; leaf [Chen 2012]; the enzyme is constitutively expressed in roots, stems, leaves and flowers, with the highest expression level in roots, real-time quantitative PCR analysis, tissue expression profiling analyses, overview [Chen 2012]; root [Chen 2012]; stem [Chen 2012]
Subunits in Corydalis saxicola: x * 43000, recombinant His-tagged enzyme, SDS-PAGE, x * 25000, recombinant detagged enzyme [Chen 2012]
Molecular weight in Corydalis saxicola: 25000 Da (x * 43000, recombinant His-tagged enzyme, SDS-PAGE, x * 25000, recombinant detagged enzyme) [Chen 2012]; 43000 Da (x * 43000, recombinant His-tagged enzyme, SDS-PAGE, x * 25000, recombinant detagged enzyme) [Chen 2012]
Cloning in Corydalis saxicola: gene Cs(S)-THBO, DNA and amino acid sequence determination and analysis, real-time quantitative PCR analysis, tissue expression profiling analyses, expression of the His-tagged enzyme in Escherichia coli strain BL21 (DE3) [Chen 2012]
Names used in Corydalis saxicola: (S)-tetrahydroberberine oxidase [Chen 2012]; (S)-THB oxidase [Chen 2012]

Protein in Berberis wilsoniae: var. subcaulialata [Amann 1984]
Natural substrates and products in Berberis wilsoniae: (S)-tetrahydroberberine + 2 O2 -> protoberberine + 2 H2O2 (7,14-dehydroberberinium as intermediate, protoberberine biosynthesis) [Amann 1984]
Substrates and products in Berberis wilsoniae: (S)-canadine + O2 -> ? [Amann 1984]; (S)-tetrahydroberberine + 2 O2 -> berberine + 2 H2O2 [Amann 1984]; (S)-tetrahydrojatrorrhizine + O2 -> ? [Amann 1984]; specific for tetrahydroprotoberberines of the (S)-configuration, C-14 and N-7 of tetrahydroprotoberberines are oxidized [Amann 1984]
Cofactors in Berberis wilsoniae: flavin [Amann 1984]
Metals and ions in Berberis wilsoniae: Fe2+ (firmly bound to enzyme protein, involved in activity) [Amann 1984]
Inhibitors (-) in Berberis wilsoniae: Morine (50% inhibition at 0.00018 mM) [Amann 1984]
KM in Berberis wilsoniae: 0.0013 mM for (S)-Tetrahydrojatrorrhizine [Amann 1984]; 0.0267 mM for (S)-canadine [Amann 1984]
Molecular weight in Berberis wilsoniae: 100000 Da [Amann 1984]
pH optimum in Berberis wilsoniae: 8.9 [Amann 1984]

Protein in Coscinium fenestratum: wood tumeric [Nair 1994]
Reaction and mechanism in Coscinium fenestratum: (S)-tetrahydroberberine + 2 O2 + H+ = berberine + 2 H2O2 (final step of berberine biosynthesis) [Nair 1994]
Substrates and products in Coscinium fenestratum: (S)-tetrahydroberberine + 2 O2 -> berberine + 2 H2O2 [Nair 1994]; (S)-tetrahydroberberine + 2 O2 <=> berberine + 2 H2O2 [Nair 1994]
Metals and ions in Coscinium fenestratum: Cu2+ (CuSO4, enhances enzyme activity) [Nair 1994]; different metallic ions studied [Nair 1994]
KM in Coscinium fenestratum: 0.001 mM for (S)-tetrahydroberberine [Nair 1994]
Source tissue in Coscinium fenestratum: cell culture [Nair 1994]
Purification in Coscinium fenestratum: partially [Nair 1994]

Protein in Berberis stolonifera: studied in [Hara 1995]
Substrates and products in Berberis stolonifera: (S)-tetrahydroberberine + 2 O2 -> berberine + 2 H2O2 [Hara 1995]; (S,R)-tetrahydrojatrorrhizine + O2 -> jatrorrhizine + H2O2 [Hara 1995]
KM in Berberis stolonifera: 0.0267 mM for (S)-tetrahydroberberine [Hara 1995]
Molecular weight in Berberis stolonifera: 100000 Da (gel filtration) [Hara 1995]
pH optimum in Berberis stolonifera: 8.9 [Hara 1995]

Protein in Coptis japonica var. anemonifolia: A0A2Z5TSI9 [Kitamura 2018]
Natural substrates and products in Coptis japonica var. anemonifolia: (S)-tetrahydroberberine + 2 O2 -> berberine + 2 H2O2 [Kitamura 2018]
Cofactors in Coptis japonica var. anemonifolia: FAD [Kitamura 2018]
Names used in Coptis japonica var. anemonifolia: THBO [Kitamura 2018]

Protein in Papaver somniferum: studied in [Amann 1984]
Metals and ions in Papaver somniferum: Fe2+ (firmly bound to enzyme protein, involved in activity) [Amann 1984]

Protein in Thalictrum dipterocarpum Franch. / Thalictrum flavum ssp. glaucum: studied in [Hara 1995]
Substrates and products in Thalictrum dipterocarpum Franch. / Thalictrum flavum ssp. glaucum: (S,R)-tetrahydrojatrorrhizine + O2 -> jatrorrhizine + H2O2 [Hara 1995]

References:
[Amann 1984] Amann, M.; Nagakura, N.; Zenk, M.H. (S)-Tetrahydroprotoberberine oxidase the final enzyme in protoberberine biosynthesis (1984), Tetrahedron Lett., 25, 953-954.
[Okada 1988] Okada, N.; Shinmyo, A.; Okada, H.; Yamada, Y. Purification and characterization of (S)-tetrahydroberberine oxidase from cultured coptis japonica cells (1988), Phytochemistry, 27, 979-982.
[Kobayashi 1991] Kobayashi, Y.; Hara, M.; Fukui, H.; Tabata, M. The role of ethylene in berberine production by Thalictrum minus cell suspension cultures (1991), Phytochemistry, 30, 3605-3609.
[Okada 1989] Okada, N.; Koizumi, N.; Tanaka, T.; Ohkubo, H.; Nakanishi, S. Isolation, sequence, and bacterial expression of a cDNA for (S)-tetrahydroberberine oxidase from cultured berberine-producing Coptis japonica cells [published erratum appears in Proc Natl Acad Sci U S A 1990 Sep;87(17):6928] (1989), Proc. Natl. Acad. Sci. USA, 86, 534-538.
[Hara 1995] Hara, M.; Morio, H.; Yazaki, K.; Tanaka, S.; Tabata, M. Separation and characterization of cytokinin-inducible (S)-tetrahydroberberine oxidases controlling berberine biosynthesis in Thalictrum minus cell cultures (1995), Phytochemistry, 38, 89-93.
[Nair 1994] Nair, A.J.; Rao, J.M.; Sudhakaran, P.R. Partial purification and modulation of tetrahydroberberine oxidase from Coscinium fenestratum (1994), Plant Sci., 96, 217-221.
[Chen 2012] Chen, K.; Ye, J.; Liu, C.; Di, P.; Chen, J.; Xiao, Y.; Li, H.; Zhang, W. Molecular characterization, recombinant expression in Escherichia coli and biological activity of (S)-Tetrahydroberberine oxidase from Corydalis saxicola Bunt (2012), Mol. Biol. Rep., 39, 3319-3326.
[Matsushima 2012] Matsushima, Y.; Minami, H.; Hori, K.; Sato, F. Pathway engineering of benzylisoquinoline alkaloid biosynthesis in transgenic California poppy cells with ectopic expression of tetrahydroberberine oxidase from Coptis japonica (2012), Plant Biotechnol., 29, 473-481.
[Kitamura 2018] Kitamura, M.; Ando, H.; Sasaki, Y. Morphological and genetic differences between Coptis japonica var. anemonifolia H. Ohba and Coptis japonica var. major Satake in Hokuriku area (2018), J. Nat. Med., 72, 514-522 .